Organism: Homo sapiens

Receptors in cell-cell communication lists:
PLAUR (Urokinase plasminogen activator surface receptor): listed by Baccin 2019 (via LIANA), CellChatDB v2, CellTalkDB, Cellinker (via LIANA), ConnectomeDB2025, EMBRACE (via LIANA), LIANA consensus, LRdb, NicheNet v1, NicheNet v2, OmniPath ligrecextra, Ramilowski 2015, connectomeDB2020, iTALK; [this ligand] signalling; ecm-receptor; secreted ligand; literature supported; predicted; PMID 29222114, 8830783, 24465541, 16189514, 18376415
ITGA5 (Integrin alpha-5): listed by CellTalkDB, Cellinker (via LIANA), ConnectomeDB2025, EMBRACE (via LIANA), LIANA consensus, LRdb, NicheNet v1, NicheNet v2, OmniPath ligrecextra, Ramilowski 2015, connectomeDB2020, iTALK; secreted ligand; literature supported; stimulation; PMID 11331280, 23154389
ITGAV (Integrin alpha-V): listed by CellTalkDB, ConnectomeDB2025, EMBRACE (via LIANA), ICELLNET (via LIANA), LRdb, NicheNet v1, NicheNet v2, OmniPath ligrecextra, Ramilowski 2015, connectomeDB2020, iTALK; secreted ligand; literature supported; stimulation; PMID 23154389, 11156415, 1532572, 1693626, 1694173, 18599809, 33526813
ITGB6 (Integrin beta-6): listed by CellTalkDB, Cellinker (via LIANA), ConnectomeDB2025, LIANA consensus, LRdb, NicheNet v1, NicheNet v2, OmniPath ligrecextra, Ramilowski 2015, connectomeDB2020, iTALK; secreted ligand; literature supported; predicted; stimulation; PMID 8120056, 33526813
TNFRSF11B (Tumor necrosis factor receptor superfamily member 11B): listed by CellTalkDB, Cellinker (via LIANA), EMBRACE (via LIANA), LIANA consensus, LRdb, NicheNet v1, NicheNet v2, OmniPath ligrecextra, Ramilowski 2015, connectomeDB2020, iTALK; secreted ligand; literature supported; predicted; PMID 15799029
ITGA8 (Integrin alpha-8): listed by CellTalkDB, ConnectomeDB2025, EMBRACE (via LIANA), LRdb, NicheNet v1, NicheNet v2, OmniPath ligrecextra, Ramilowski 2015, connectomeDB2020, iTALK; secreted ligand; literature supported; stimulation; PMID 7559467
ITGB3 (Integrin beta-3): listed by CellTalkDB, ConnectomeDB2025, EMBRACE (via LIANA), LRdb, NicheNet v1, NicheNet v2, OmniPath ligrecextra, Ramilowski 2015, connectomeDB2020, iTALK; secreted ligand; literature supported; stimulation; PMID 11331280, 16195248, 1692034, 1693626
ITGB8 (Integrin beta-8): listed by CellTalkDB, ConnectomeDB2025, EMBRACE (via LIANA), LRdb, NicheNet v1, NicheNet v2, OmniPath ligrecextra, Ramilowski 2015, connectomeDB2020, iTALK; secreted ligand; literature supported; stimulation; PMID 11156415
PVR (Poliovirus receptor): listed by CellTalkDB, Cellinker (via LIANA), ConnectomeDB2025, LIANA consensus, LRdb, NicheNet v2, OmniPath ligrecextra, Ramilowski 2015, connectomeDB2020, iTALK; secreted ligand; literature supported; PMID 11437656, 16189514
ITGA2B (Integrin alpha-IIb): listed by CellTalkDB, ConnectomeDB2025, EMBRACE (via LIANA), LRdb, NicheNet v1, NicheNet v2, OmniPath ligrecextra, Ramilowski 2015, iTALK; putative; stimulation; PMID 1692034
ITGB1 (Integrin beta-1): listed by CellTalkDB, ConnectomeDB2025, EMBRACE (via LIANA), LRdb, NicheNet v1, NicheNet v2, OmniPath ligrecextra, Ramilowski 2015, iTALK; putative; stimulation; PMID 32196115, 7559467, 7716514
ITGB5 (Integrin beta-5): listed by CellTalkDB, ConnectomeDB2025, EMBRACE (via LIANA), LRdb, NicheNet v1, NicheNet v2, OmniPath ligrecextra, Ramilowski 2015, iTALK; putative; stimulation; PMID 32196115, 1532572, 1694173, 18599809
KDR (Vascular endothelial growth factor receptor 2): listed by CellTalkDB, Cellinker (via LIANA), EMBRACE (via LIANA), LIANA consensus, LRdb, NicheNet v2, OmniPath ligrecextra, Ramilowski 2015, iTALK; putative; inhibition; PMID 32196115, 31677479
ITGA2B+ITGB3: listed by Baccin 2019 (via LIANA), CellChatDB (via LIANA), CellChatDB v2, CellPhoneDB (via LIANA), CellPhoneDB v5, Cellinker (via LIANA), LIANA consensus, OmniPath ligrecextra; [this ligand] signalling; ecm-receptor; KEGG: hsa04512; Adhesion by Vitronectin; ligand-receptor; PMID 16988024, 16195248, 11331280
ITGAV+ITGB3: listed by Baccin 2019 (via LIANA), CellChatDB (via LIANA), CellChatDB v2, CellPhoneDB (via LIANA), CellPhoneDB v5, ICELLNET v2, LIANA consensus, OmniPath ligrecextra; [this ligand] signalling; ecm-receptor; KEGG: hsa04512; Adhesion by Vitronectin; ligand-receptor; Cell adhesion; PMID 11331280, 10037797, 16988024
CD47 (Leukocyte surface antigen CD47): listed by CellTalkDB, EMBRACE (via LIANA), LIANA consensus, LRdb, OmniPath ligrecextra, Ramilowski 2015, iTALK; putative; PMID 32196115
ITGA3 (Integrin alpha-3): listed by CellTalkDB, EMBRACE (via LIANA), LIANA consensus, LRdb, OmniPath ligrecextra, Ramilowski 2015, iTALK; putative; stimulation; PMID 32196115
ITGA8+ITGB1: listed by Baccin 2019 (via LIANA), CellChatDB (via LIANA), CellChatDB v2, Cellinker (via LIANA), ICELLNET v2, LIANA consensus, OmniPath ligrecextra; [this ligand] signalling; ecm-receptor; KEGG: hsa04512; Cell adhesion; stimulation; PMID 7559467, 16988024
ITGAV+ITGB5: listed by Baccin 2019 (via LIANA), CellChatDB (via LIANA), CellChatDB v2, ICELLNET v2, LIANA consensus, OmniPath ligrecextra; [this ligand] signalling; ecm-receptor; KEGG: hsa04512; Cell adhesion; PMID 7685013
ITGAV+ITGB1: listed by CellChatDB (via LIANA), CellChatDB v2, CellPhoneDB (via LIANA), LIANA consensus, OmniPath ligrecextra; [this ligand] signalling; ecm-receptor; KEGG: hsa04512
ITGAV+ITGB8: listed by CellChatDB (via LIANA), CellChatDB v2, Cellinker (via LIANA), LIANA consensus, OmniPath ligrecextra; [this ligand] signalling; ecm-receptor; KEGG: hsa04512; PMID 23154389
NECTIN2 (Nectin-2): listed by EMBRACE (via LIANA), OmniPath ligrecextra
SDC4 (Syndecan-4): listed by ICELLNET v2, NicheNet v1; Cell adhesion; predicted; PMID 14681059
C1QBP (Complement component 1 Q subcomponent-binding protein, mitochondrial): listed by ConnectomeDB2025; PMID 8900153
H3BM21: listed by OmniPath ligrecextra
ITGAD+ITGB2: listed by Baccin 2019 (via LIANA)
ITGB1+ITGAV: listed by CellPhoneDB v5; Adhesion by Vitronectin; ligand-receptor
SDC1 (Syndecan-1): listed by NicheNet v1; predicted
SDC2 (Syndecan-2): listed by NicheNet v1; predicted
VCAM1 (Vascular cell adhesion protein 1): listed by Cellinker (via LIANA)

Ligand: VTN
Protein name: Vitronectin